Receptor: Mknk1
Organism: Mus musculus
Protein name: MAP kinase-interacting serine/threonine-protein kinase 1

Ligands in cell-cell communication lists:
Hsp90ab1 (Heat shock protein HSP 90-beta): listed by Ding 2016